SLC44A5 (Homo sapiens): relations recorded in Comparative Toxicogenomics Database
Pathway Commons computed the links between genes from records about chemicals. Many just mean that two genes share a chemical or a treatment in the cited papers.

SLC44A5 has its expression controlled by NOG [PMID 27188386].
SLC44A5 has its state changed by CXCL8 [PMID 25435355, 28238931]; HSPA1A [PMID 25435355, 31730894].
SLC44A5 is affected by (-)-demecolcine [PMID 23649840]; 4,4'-sulfonyldiphenol [PMID 31601247]; CGP 52608 [PMID 28238834]; Lactic Acid [PMID 30851411]; Vincristine [PMID 23649840]; aflatoxin B1 [PMID 20106945, 21641981, 27153756]; aflatoxin M1 [PMID 30928695]; all-trans-retinoic acid [PMID 21934132, 23724009]; aristolochic acid A [PMID 33212167]; benzo[a]pyrene [PMID 20106945, 25435355, 27901495, 34015484]; bisphenol A [PMID 31601247]; calcitriol [PMID 16002434]; cisplatin [PMID 27392435]; cyclosporin A [PMID 20106945, 25562108]; dioxygen [PMID 26516004]; dorsomorphin [PMID 27188386]; doxorubicin [PMID 25529476]; ethyl methanesulfonate [PMID 23649840]; fonofos [PMID 22847954]; formaldehyde [PMID 23649840]; methyl methanesulfonate [PMID 23649840]; nickel atom [PMID 24768652, 25583101]; paracetamol [PMID 29067470]; parathion [PMID 22847954]; permethrin [PMID 37047231].
SLC44A5 is affected by propanal [PMID 26079696]; quercetin [PMID 21632981]; sunitinib [PMID 31533062]; terbufos [PMID 22847954]; trichostatin A [PMID 24935251, 26272509, 27188386]; uranium atom [PMID 15672453]; urethane [PMID 28818685]; valproic acid [PMID 23179753, 24935251, 25979313, 27188386].
SLC44A5 is in a complex with RORA.